8-oxo-(d)GTP phosphatase
EC 3.6.1.69
Class: Hydrolases > Acting on acid anhydrides > In phosphorus-containing anhydrides
Systematic name: 8-oxo-dGTP diphosphohydrolase
Also called: mutT1 (gene name)

Reaction
- (1) 8-oxo-GTP + H2O = 8-oxo-GDP + phosphate
- (2) 8-oxo-dGTP + H2O = 8-oxo-dGDP + phosphate

Reactions in KEGG
- 8-Oxo-GTP + H2O <=> 8-Oxo-GDP + Orthophosphate (R12532)
- 8-Oxo-dGTP + H2O <=> 8-Oxo-dGDP + Orthophosphate (R12533)

Substrates
- 8-oxo-GTP; H2O; 8-oxo-dGTP

Products
- 8-oxo-GDP; phosphate; 8-oxo-dGDP

Comment
- The enzyme, characterized from the bacterium Mycobacterium tuberculosis, catalyses the hydrolysis of both 8-oxo-GTP and 8-oxo-dGTP, thereby preventing transcriptional and translational errors caused by oxidative damage. The enzyme is highly specific. Unlike EC 3.6.1.55, 8-oxo-dGTP diphosphatase, it removes only a single phosphate group. The nucleoside diphosphate products are hydrolysed further by EC 3.6.1.58, 8-oxo-dGDP phosphatase.

Orthologs
- 8-oxo-(d)GTP phosphatase (mutT1, K23258)

History
- EC 3.6.1.69 created 2019

References
- Patil AG et al. Mycobacterium tuberculosis MutT1 (Rv2985) and ADPRase (Rv1700) proteins constitute a two-stage mechanism of 8-oxo-dGTP and 8-oxo-GTP detoxification and adenosine to cytidine mutation avoidance. J Biol Chem 288:11252-62 (2013) PMID:23463507
